Organism: Homo sapiens
Source: DisGeNet, disease

Members (14):
1. ARID1A, BARX1, CDKN2A, CRTC1, DOCK2, ELMO1, FOXP1, NELL1, PIK3CA, PTGS2, SMAD4, SPART, TLR4, TP53

Category: Adenocarcinoma Of Esophagus